Regulator: 1-phosphatidyl-1D-myo-inositol 4,5-bisphosphate
Type: small molecule
Organism: Homo sapiens
Identifier: CHEBI:18348

Targets:
1. 1-phosphatidyl-1D-myo-inositol 4,5-bisphosphate (small molecule) down-regulates Early macropinosomes (phenotype). PMID 33722976
2. 1-phosphatidyl-1D-myo-inositol 4,5-bisphosphate (small molecule) down-regulates the activity of RAB21 by binding. PMID 19693279
3. 1-phosphatidyl-1D-myo-inositol 4,5-bisphosphate (small molecule) is a component of AP-2/clathrin vescicle (complex). PMID 24789820
4. 1-phosphatidyl-1D-myo-inositol 4,5-bisphosphate (small molecule) is a component of AP-3/clathrin vescicle (complex). PMID 23103167
5. 1-phosphatidyl-1D-myo-inositol 4,5-bisphosphate (small molecule) up-regulates the quantity of 1,2-diacyl-sn-glycerol (small molecule) as its precursor. PMID 23000145
6. 1-phosphatidyl-1D-myo-inositol 4,5-bisphosphate (small molecule) up-regulates the quantity of 1D-myo-inositol 1,4,5-trisphosphate (small molecule) as its precursor. PMID 23000145